Organism: Homo sapiens

Subunits:
Kelch-like ECH-associated protein 1 (KEAP1, UniProt Q14145). Acts as a substrate adapter protein for the E3 ubiquitin ligase complex formed by CUL3 and RBX1 and targets NFE2L2/NRF2 for ubiquitination and degradation by the proteasome, thus resulting in the suppression of its transcriptional activity and the repression of antioxidant response element-mediated detoxifying enzyme gene expression. Retains NFE2L2/NRF2 and may also retain BPTF in the cytosol. Targets PGAM5 for ubiquitination and degradation by the proteasome.
Nuclear factor erythroid 2-related factor 2 (NFE2L2, UniProt Q16236). Transcription activator that binds to antioxidant response (ARE) elements in the promoter regions of target genes. Important for the coordinated up-regulation of genes in response to oxidative stress. May be involved in the transcriptional activation of genes of the beta-globin cluster by mediating enhancer activity of hypersensitive site 2 of the beta-globin locus control region.
Serine/threonine-protein phosphatase PGAM5, mitochondrial (PGAM5, UniProt Q96HS1), EC 3.1.3.16. Displays phosphatase activity for serine/threonine residues, and, dephosphorylates and activates MAP3K5 kinase. Has apparently no phosphoglycerate mutase activity. May be regulator of mitochondrial dynamics. Substrate for a KEAP1-dependent ubiquitin ligase complex. Contributes to the repression of NFE2L2-dependent gene expression. Acts as a central mediator for programmed necrosis induced by TNF, by reactive oxygen species and by calcium ionophore.

Enzyme or complex: PGAM5-KEAP1-NRF2 complex